Organism: Saccharomyces cerevisiae S288C
EC: 1.14.11.-
General function: Involved in oxidoreductase activity
Specific function: Acts as a alpha-ketoglutarate-dependent dioxygenase active on sulfonates. Although taurine is a poor substrate, a variety of other sulfonates are utilized, with the best natural substrates being isethionate and taurocholate

## Reactions
Taurine + Oxoglutaric acid + oxygen => Sulfite + Succinic acid + Carbon dioxide + hydron + aminoacetaldehyde
Oxoglutaric acid + Taurine + oxygen => Sulfite + Carbon dioxide + hydron + aminoacetaldehyde + Succinic acid

## Pathways
Sulfur metabolism (PW002483); Sulfur metabolism (ec00920)

## Metabolites
Sulfite; Oxoglutaric acid; Succinic acid; aminoacetaldehyde; Taurine; hydron; oxygen; Carbon dioxide

## Gene Ontology
Function: catalytic activity; oxidoreductase activity
Process: metabolic process; oxidation reduction

## References
PMID 9169871, PMID 17322287, PMID 10482536

Protein: Alpha-ketoglutarate-dependent sulfonate dioxygenase (JLP1, YLL057C, UniProt Q12358)